Pathway figure: The relative expression levels of the unigenes related to anthocyanin biosynthesis
Paper: Comprehensive Influences of Overexpression of a MYB Transcriptor Regulating Anthocyanin Biosynthesis on Transcriptome and Metabolome of Tobacco Leaves. Yuan Zong, et al. Int J Mol Sci. 2019 Oct;20(20):5123. PMC6829574, F3

Caption: The relative expression levels of the unigenes related to anthocyanin biosynthesis. (A) The biosynthesis pathway. Arrows show the metabolic stream, left or upward arrows represent the genes catalyzing the progress, the blue abbreviations express the genes found in the assembly unigenes, and the number under the genes represents the relative expression level in transgenic lines versus the WT. The numbers under the chemical compounds represent the relative contents of the compounds accumulated in the transgenic lines versus the WT. These structural anthocyanin biosynthesis genes were more significantly upregulated in transgenic lines than WT. (B) The relative transcript level of the genes relative to anthocyanin biosynthesis based on qPCR experiments.
